EC 3.4.17.B4: Thermococcus onnurineus carboxypeptidase (BRENDA)
Reaction: Broad substrate specificity with a preference for basic, aliphatic, and aromatic C-terminal amino acids. No activity with N-benzyloxycarbonyl-Ala-Asp, N-benzyloxycarbonyl-Ala-Asn, N-benzyloxycarbonyl-Ala-Pro, N-benzyloxycarbonyl-Ala-His.
Class: Hydrolases > Acting on peptide bonds (peptidases) > Metallocarboxypeptidases
Synonyms: TNA1_CP

Protein:
- Q2QC89; Thermococcus onnurineus [Lee 2006]

Substrates and products:
- no activity with N-benzyloxycarbonyl-Ala-Asp, N-benzyloxycarbonyl-Ala-Asn, N-benzyloxycarbonyl-Ala-Pro, N-benzyloxycarbonyl-Ala-His; Thermococcus onnurineus [Lee 2006]
- Ac-Asp-Arg-Val-Tyr-Ile-His-Pro-Phe + H2O -> Ac-Asp-Arg-Val-Tyr-Ile-His-Pro + L-phenylalanine; Thermococcus onnurineus [Lee 2006]
- Ac-Asp-Arg-Val-Tyr-Ile-His-Pro-Phe-His + H2O -> Ac-Asp-Arg-Val-Tyr-Ile-His-Pro-Phe + L-histidine; Thermococcus onnurineus [Lee 2006]
- Ac-Asp-Arg-Val-Tyr-Ile-His-Pro-Phe-His-Leu + H2O -> Ac-Asp-Arg-Val-Tyr-Ile-His-Pro-Phe-His + L-leucine; Thermococcus onnurineus [Lee 2006]
- Ac-Asp-Arg-Val-Tyr-Ile-His-Pro-Phe-His-Leu-Leu + H2O -> Ac-Asp-Arg-Val-Tyr-Ile-His-Pro-Phe-His-Leu + L-leucine; Thermococcus onnurineus [Lee 2006]
- Ac-Asp-Arg-Val-Tyr-Ile-His-Pro-Phe-His-Leu-Leu-Val + H2O -> Ac-Asp-Arg-Val-Tyr-Ile-His-Pro-Phe-His-Leu-Leu + L-valine; Thermococcus onnurineus [Lee 2006]
- Ac-Asp-Arg-Val-Tyr-Ile-His-Pro-Phe-His-Leu-Leu-Val-Tyr + H2O -> Ac-Asp-Arg-Val-Tyr-Ile-His-Pro-Phe-His-Leu-Leu-Val + L-tyrosine; Thermococcus onnurineus [Lee 2006]
- Ac-Asp-Arg-Val-Tyr-Ile-His-Pro-Phe-His-Leu-Leu-Val-Tyr-Ser + H2O -> Ac-Asp-Arg-Val-Tyr-Ile-His-Pro-Phe-His-Leu-Leu-Val-Tyr + L-serine (release of up to seven residues from the C-terminus); Thermococcus onnurineus [Lee 2006]
- N-benzyloxycarbonyl-Ala-Ala + H2O -> N-benzyloxycarbonyl-Ala + L-alanine; Thermococcus onnurineus [Lee 2006]
- N-benzyloxycarbonyl-Ala-Arg + H2O -> N-benzyloxycarbonyl-Ala + L-arginine (compared to the activity of Pyrococcus furiosus carboxypeptidase the catalytic efficiency is of Thermococcus onnurineus carboxypeptidase is 80-fold lower); Thermococcus onnurineus [Lee 2006]
- N-benzyloxycarbonyl-Ala-Leu + H2O -> N-benzyloxycarbonyl-Ala + L-leucine; Thermococcus onnurineus [Lee 2006]
- N-benzyloxycarbonyl-Ala-Met + H2O -> N-benzyloxycarbonyl-Ala + L-methionine; Thermococcus onnurineus [Lee 2006]
- N-benzyloxycarbonyl-Ala-Tyr + H2O -> N-benzyloxycarbonyl-Ala + L-tyrosine; Thermococcus onnurineus [Lee 2006]
- N-benzyloxycarbonyl-Ala-Val + H2O -> N-benzyloxycarbonyl-Ala + L-valine; Thermococcus onnurineus [Lee 2006]

Metals and ions:
- Co2+ (0.2 mM, stimulates activity, can not be replaced by other divalent metal ions, no activation by Zn2+); Thermococcus onnurineus [Lee 2006]

Inhibitors (-):
- Cu2+ (0.2 mM, about 90% loss of activity, the inhibitory effect is not overcome by the presence of Co2+); Thermococcus onnurineus [Lee 2006]
- EDTA (1 mM, complete inactivation); Thermococcus onnurineus [Lee 2006]
- Fe2+ (0.2 mM, about 70% loss of activity, the inhibitory effect is not overcome by the presence of Co2+); Thermococcus onnurineus [Lee 2006]
- Ni2+ (0.2 mM, about 75% loss of activity, the inhibitory effect is not overcome by the presence of Co2+); Thermococcus onnurineus [Lee 2006]
- Zn2+ (0.2 mM, about 90% loss of activity, the inhibitory effect is not overcome by the presence of Co2+); Thermococcus onnurineus [Lee 2006]

KM:
- 1.4 mM for N-benzyloxycarbonyl-Ala-Arg (pH 6.5, 70-80°C); Thermococcus onnurineus [Lee 2006]

kcat:
- 11.6 s-1 for N-benzyloxycarbonyl-Ala-Arg (pH 6.5, 70-80°C); Thermococcus onnurineus [Lee 2006]

kcat/KM:
- 8.3 mM-1 s-1 for N-benzyloxycarbonyl-Ala-Arg (pH 6.5, 70-80°C); Thermococcus onnurineus [Lee 2006]

Subunits:
- dimer (2 * 61000, SDS-PAGE); Thermococcus onnurineus [Lee 2006]

Molecular weight:
- 135000 Da (gel filtration); Thermococcus onnurineus [Lee 2006]
- 61000 Da (2 * 61000, SDS-PAGE); Thermococcus onnurineus [Lee 2006]

pH optimum:
- 6.5 (substrate: N-benzyloxycarbonyl-Ala-Arg); Thermococcus onnurineus [Lee 2006]

pH range:
- 5.3-7.5 (pH 5.3: about 80% of maximal activity, pH 7.5: about 45% of maximal activity); Thermococcus onnurineus [Lee 2006]

Temperature optimum:
- 70-80 °C (substrate: N-benzyloxycarbonyl-Ala-Arg); Thermococcus onnurineus [Lee 2006]

Temperature range:
- 50-90 °C (50°C: about 50% of maximal activity, 90°C: about 60% of maximal activity); Thermococcus onnurineus [Lee 2006]

Thermal stability:
- 80 °C (pH 6.5, 0.2 mM Co2+, t1/2: 84 min, t1/2 in absence of Co2+ is 7.4 min); Thermococcus onnurineus [Lee 2006]
- 90 °C (pH 6.5, 0.2 mM Co2+, t1/2: 8 min, t1/2 in absence of Co2+ is 5 min); Thermococcus onnurineus [Lee 2006]

Organic solvents:
- Glycerol (12.5%, does not protect from inactivation at either temperature); Thermococcus onnurineus [Lee 2006]

Cloning:
- overexpression in Escherichia coli; Thermococcus onnurineus [Lee 2006]

Names used:
- TNA1_CP; Thermococcus onnurineus [Lee 2006]

References:
[Lee 2006] Lee, H.S.; Kim, Y.J.; Bae, S.S.; Jeon, J.H.; Lim, J.K.; Kang, S.G.; Lee, J.H. Overexpression and characterization of a carboxypeptidase from the hyperthermophilic archaeon Thermococcus sp. NA1 (2006), Biosci. Biotechnol. Biochem., 70, 1140-1147.